# flagellar protein FliT
KEGG ortholog K02423
Symbol: fliT

## Pathways
* Flagellar assembly (map02040)

## Functional classification
* KEGG Orthology (KO) > Brite Hierarchies > Protein families: signaling and cellular processes > Bacterial motility proteins
* Bacterial motility proteins > Flagellar system > Flagellar assembly proteins > Filament

## Genes in model organisms
* Escherichia coli K-12 MG1655: fliT
* Bacillus subtilis subsp. subtilis 168: fliT
* Pseudomonas aeruginosa PAO1: PA1096

## References
* Kawagishi I et al. Subdivision of flagellar region III of the Escherichia coli and Salmonella typhimurium chromosomes and identification of two additional flagellar genes. J Gen Microbiol 138:1051-65 (1992) PMID:1527488
